Equation: D-maltose + H2O = alpha-D-glucose + D-glucose
Participants:
- D-maltose [maltose]: CHEBI:17306; formula C12H22O11, charge 0; SMILES OC[C@H]1O[C@H](O[C@H]2[C@H](O)[C@@H](O)C(O)O[C@@H]2CO)[C@H](O)[C@@H](O)[C@@H]1O
- H2O [water]: CHEBI:15377; formula H2O, charge 0; SMILES O
- alpha-D-glucose [α-D-glucose]: CHEBI:17925; formula C6H12O6, charge 0; SMILES OC[C@H]1O[C@H](O)[C@H](O)[C@@H](O)[C@@H]1O
- D-glucose [D-glucopyranose]: CHEBI:4167; formula C6H12O6, charge 0; SMILES OC[C@H]1OC(O)[C@H](O)[C@@H](O)[C@@H]1O
Reaction SMILES (left to right): OC[C@H]1O[C@H](O[C@H]2[C@H](O)[C@@H](O)C(O)O[C@@H]2CO)[C@H](O)[C@@H](O)[C@@H]1O.[H]O[H]>>OC[C@H]1O[C@H](O)[C@H](O)[C@@H](O)[C@@H]1O.OC[C@H]1OC(O)[C@H](O)[C@@H](O)[C@@H]1O
Status: approved, chemically balanced.

Enzymes curated in Swiss-Prot (7 proteins, 6 organisms):
- Homo sapiens (Human): MGAM (O43451; physiological direction left-to-right; experimental; PMID:18036614, PMID:18356321, PMID:22058037, PMID:27480812); SI (P14410; experimental; PMID:20356844)
- Rattus norvegicus (Rat): Si (P23739; experimental; PMID:27480812)
- Mus musculus (Mouse): Sis (B5THE3; by similarity)
- Oryctolagus cuniculus (Rabbit): SI (P07768; by similarity)
- Suncus murinus (Asian house shrew) (Musk shrew): SI (O62653; by similarity)
- Sus scrofa (Pig): SI (P56729; by similarity)

Literature: PMID:18036614, PMID:27480812

Enzyme classification: EC 3.2.1.48, sucrose alpha-glucosidase
Cross-references: MetaCyc RXN-15910; KEGG R00028
Rhea entry RHEA:68796.
